EC 3.2.2.22: rRNA N-glycosylase (BRENDA) (part 11 of 11)
Reaction: hydrolysis of the N-glycosylic bond at A-4324 in 28S rRNA from rat ribosomes

Protein in Phoradendron californicum: studied in [Stirpe 2004]
Reaction and mechanism in Phoradendron californicum: A4324 in 28S rRNA + H2O = deadenylated 28S rRNA + adenine (catalytic mechanism) [Stirpe 2004]
Natural substrates and products in Phoradendron californicum: large rRNA + H2O -> ? (the enzyme highly inhibits protein synthesis by ribosome inactivation via depurination of rRNA at a specific site) [Stirpe 2004]; the enzyme inhibits protein synthesis of the targeted cells and is highly cytotoxic [Stirpe 2004]
Subunits in Phoradendron californicum: dimer (subunit A and subunit B connected by a disulfide bridge) [Stirpe 2004]
Names used in Phoradendron californicum: type 2 RIP [Stirpe 2004]; type II ribosome-inactivating protein [Stirpe 2004]

Protein in Arabidopsis thaliana: pectin methylesterase has ribosome inactivating protein activity [De-la-Pena 2008]
Post-translational modification in Arabidopsis thaliana: proteolytic modification (full-length sequence contains N-terminal leader sequence, pectin methylesterase inhibitor domain, pectin esterase domain and pectin esterase signature sequences 1 and 2) [De-la-Pena 2008]
Subunits in Arabidopsis thaliana: monomer (1 * 35000, SDS-PAGE, 1 * 34600, calculated for mature protein, 1 * 62000, calculated for full-length protein including N-terminal leader sequence, pectin methylesterase inhibitor domain, pectin esterase domain and pectin esterase signature sequences 1 and 2) [De-la-Pena 2008]
Molecular weight in Arabidopsis thaliana: 34600 Da (1 * 35000, SDS-PAGE, 1 * 34600, calculated for mature protein, 1 * 62000, calculated for full-length protein including N-terminal leader sequence, pectin methylesterase inhibitor domain, pectin esterase domain and pectin esterase signature sequences 1 and 2) [De-la-Pena 2008]; 35000 Da (gel filtration) [De-la-Pena 2008]; 62000 Da (1 * 35000, SDS-PAGE, 1 * 34600, calculated for mature protein, 1 * 62000, calculated for full-length protein including N-terminal leader sequence, pectin methylesterase inhibitor domain, pectin esterase domain and pectin esterase signature sequences 1 and 2) [De-la-Pena 2008]
pH stability in Arabidopsis thaliana: 9 (no residual activity) [De-la-Pena 2008]

Protein in Escherichia coli O157:H7: stx2cB (B6UJ22), stx2cA (B6UJ28) (stx2cB (B6UJ22): Shiga toxin 2c B unit protein, phage LII strains EC970520, F1081, and LS68, and LI/II strain R1388; stx2cA (B6UJ28): Shiga toxin 2c A unit protein) [Zhang 2010]
Source tissue in Escherichia coli O157:H7: 4 of 14 LI/II phage strains have copies of both stx2 and variant stx2c. LI and LI/II strains produce significantly more stx2 mRNA and Stx2 than LII strains. Among phage LI strains significantly more Stx2 is also produced by strains from humans than from cattle [Zhang 2010]
Variants in Escherichia coli O157:H7: virulence-associated mobile genetic elements, such as Shiga toxin 2-encoding prophage, are lineage restricted or are host source related and acquired independently of the pathogen genotype. DNA sequencing of the stx2 flanking region from a lineage II [Zhang 2010]
Cloning in Escherichia coli O157:H7: Stx2 gene, DNA and amino acid sequence determination, genotyping of 117 lineage I, I/II, and II E. coli O157:H7 strains [Zhang 2010]
Names used in Escherichia coli O157:H7: Shiga toxin 2 [Zhang 2010]; Stx2 [Zhang 2010]

Protein in Platycladus orientalis: i.e. Biota orientalis [Liu 2017]
Substrates and products in Platycladus orientalis: rat 28S rRNA + H2O -> ? [Liu 2017]
Source tissue in Platycladus orientalis: seed [Liu 2017]
Subunits in Platycladus orientalis: x * 13000, SDS-PAGE [Liu 2017]
Thermal stability in Platycladus orientalis: 100 °C (10 min, stable) [Liu 2017]
Names used in Platycladus orientalis: RNase Bo [Liu 2017]

Protein in Triadica sebifera: studied in [Wu 2015]
Substrates and products in Triadica sebifera: RNA + H2O -> ? (substrate total RNA from leaves of tune tree) [Wu 2015]
Function in Triadica sebifera: physiological function (treatment with the enzyme significantly inhibits Caenorhabditis elegans development and results in worm cell apoptosis. Amino acid residues, Glu195, Asn81, Ala82, Tyr83, Glu164, Ser163, Ile159 and Arg167, play critical roles in the catalytic process) [Wu 2015]
Subunits in Triadica sebifera: x * 29770, calculated from sequence [Wu 2015]
pI in Triadica sebifera: 6.7 (calculated from sequence) [Wu 2015]
Names used in Triadica sebifera: SEPIN [Wu 2015]

Protein in Beta vulgaris subsp. vulgaris: Q5QHN9 [Citores 2016]
Function in Beta vulgaris subsp. vulgaris: physiological function (BE27 displays antifungal activity against the green mould Penicillium digitatum. BE27 is able to enter into the cytosol and kill fungal cells. The mechanism of action seems to involve ribosomal RNA N-glycosylase activity on the sarcin-ricin loop of the major rRNA which inactivates irreversibly the fungal ribosomes. A structural motif composed of an alpha-helix and a beta-hairpin at the C-terminus of BE27 might contribute to the interaction with the fungal plasma membranes) [Citores 2016]
Localisation in Beta vulgaris subsp. vulgaris: apoplast [Citores 2016]
Source tissue in Beta vulgaris subsp. vulgaris: leaf [Citores 2016]
Names used in Beta vulgaris subsp. vulgaris: BE27 [Citores 2016]; ribosome-inactivating protein [Citores 2016]

Protein in Silene chalcedonica: studied in [Bertholdo-Vargas 2009]
Natural substrates and products in Silene chalcedonica: depurination of rRNA, N-glycosidase activity, oxidative and genotoxic action on butterfly third instar larvae Anticarsia gemmatalis (soybean caterpillar) and Spodoptera frugiperda (fall armyworm) of the lepidopteran family Noctuidae [Bertholdo-Vargas 2009]
Substrates and products in Silene chalcedonica: rRNA + H2O -> ? (a total of 20 and 40 microg of ribosome inactivating protein on 1 square cm discs of Physeolus vulgaris leaves, monitoring of weight gain (day 4 and 10), survival rate, DNA lesions, and oxidative status as catalase and superoxide dismutase activities and lipidic peroxidation in third instar butterfly larvae of Noctuidae Anticarsia gemmatalis and Spodoptera frugiperda) [Bertholdo-Vargas 2009]
Specific activity in Silene chalcedonica: lychnin: increase in cells that show DNA damage in both species, reduced weight gain of Spodoptera frugiperda (not Anticarsia gemmatalis), increased weight gain with 20 microg in Spodoptera frugiperda, reduced weight in Anticarsia gemmatalis at day 10 with 40 microg and in Spodoptera frugiperda fed with 20 microg, 42.8% mortality in Anticarsia gemmatalis, in Anticarsia gemmatalis 30-40% reduced level of lipid peroxidation with 40 microg, in Spodoptera frugiperda superoxide dismutase inhibition to 20% with 40 microg [Bertholdo-Vargas 2009]
Names used in Silene chalcedonica: lychnin [Bertholdo-Vargas 2009]

Protein in Bougainvillea spectabilis: studied in [Stirpe 2013]
Natural substrates and products in Bougainvillea spectabilis: rRNA + H2O -> ? [Stirpe 2013]
Names used in Bougainvillea spectabilis: bouganin [Stirpe 2013]; ribosome-inactivating protein [Stirpe 2013]; RIP [Stirpe 2013]

Protein in Celosia argentea var. plumosa: studied in [Gholizadeh 2019]
Function in Celosia argentea var. plumosa: physiological function (treatment with enzyme causes 1.7fold and 1.4fold increases in the growth rate of root system upon carborundum-based application on the root growth medium of Nicotiana glutinosa) [Gholizadeh 2019]
Source tissue in Celosia argentea var. plumosa: leaf [Gholizadeh 2019]
Subunits in Celosia argentea var. plumosa: monomer (1 * 25000, SDS-PAGE) [Gholizadeh 2019]
Molecular weight in Celosia argentea var. plumosa: 25000 Da (gel filtration) [Gholizadeh 2019]

Protein in Spiroplasma poulsonii: A0A3S0SCQ6, A0A3S0SXV4, A0A433EMQ2 [Ballinger 2017]
Function in Spiroplasma poulsonii: physiological function (In Spiroplasma-containing Drosophila melanogaster, parasitic wasp ribosomes show abundant site-specific depurination in the alpha-sarcin/ricin loop of the 28S rRNA, with depurination occurring soon after wasp eggs hatch inside fly larvae. The pupal ectoparasitic wasp, Pachycrepoideus vindemmiae, escapes protection by Spiroplasma poulsonii, and its ribosomes do not show high levels of depurination. Drosophila melanogaster host ribosomes show little evidence of targeting by Spiroplasma poulsonii ribosome-inactivating proteins) [Ballinger 2017]
Names used in Spiroplasma poulsonii: D6D54_07625 [Ballinger 2017]; D6D54_08385 [Ballinger 2017]; D6D54_08880 [Ballinger 2017]

Protein in Phytolacca insularis: studied in [Peumans 2001]
Natural substrates and products in Phytolacca insularis: rRNA + H2O -> ? [Peumans 2001]
Cloning in Phytolacca insularis: potato plants expressing antiviral protein exhibits resistance against potato virus X, potato virus Y, and potato leafroll virus [Peumans 2001]
Application in Phytolacca insularis: agriculture (potato plants expressing antiviral protein exhibit resistance against potato virus X, potato virus Y, and potato leafroll virus) [Peumans 2001]

Protein in Luffa acutangula: studied in [Hou 2007]
Source tissue in Luffa acutangula: seed [Hou 2007]
Crystal structure in Luffa acutangula: at 1.4 A resolution. Assignment of sequence by improved X-ray sequencing. Residues Y70, Y110, E159 and R162 define the active site. Residues N77 and N84 carry N-acetylglucosamine moieties [Hou 2007]
Names used in Luffa acutangula: luffaculin I [Hou 2007]

Protein in Glycine max: studied in [Molla 2013]
Subunits in Glycine max: tetramer [Molla 2013]
Purification in Glycine max: ammonium sulfate precipitation, affinity column chromatography, and Sephadex G-100 gel filtration [Molla 2013]
Names used in Glycine max: SBA [Molla 2013]

Protein in Eranthis hyemalis: studied in [Peumans 2001]
Natural substrates and products in Eranthis hyemalis: rRNA + H2O -> ? [Peumans 2001]
Application in Eranthis hyemalis: agriculture (antiviral activity toward plant viruses) [Peumans 2001]

Protein in Mus musculus: studied in [Grimaldi 2007]
Variants in Mus musculus: fusion of the CTL epitope from the pneumonia virus of mice phosphoprotein to the mature 5'-terminus of the ricin A chain of the non-toxic mutant RTA6K-R180H. Fusion protein elicits a CD8+ T-cell response in mice directed against pneumonia virus of mice, and the T-cell response resulting from inoculation with the ricin-peptide fusion molecule delays the onset of virus-induced disease [Grimaldi 2007]
Application in Mus musculus: medicine (fusion of the CTL epitope from the pneumonia virus of mice phosphoprotein to the mature 5'-terminus of the ricin A chain of the non-toxic mutant RTA6K-R180H. Fusion protein elicits a CD8+ T-cell response in mice directed against pneumonia virus of mice, and the T-cell response resulting from inoculation with the ricin-peptide fusion molecule delays the onset of virus-induced disease) [Grimaldi 2007]

Protein in Escherichia coli 98NK2 (O113:H21): studied in [Jandhyala 2010]
Substrates and products in Escherichia coli 98NK2 (O113:H21): 28S rRNA + H2O -> ? [Jandhyala 2010]

Protein in Escherichia coli C600: studied in [Quiros 2015]
Natural substrates and products in Escherichia coli C600: rRNA + H2O -> ? [Quiros 2015]

Protein in no activity in Arabidopsis thaliana: does not express detectable amounts of RIPs or contain a sequence encoding a putative RIP [Peumans 2001]

Protein in Corynebacterium diphtheriae PW-8: studied in [Fratelli 2011]

Organism in unnamed organism: Corynephage beta P00588 [Kurnikov 2013]

Names used in Corynephage beta: diphtheria toxin [Kurnikov 2013]

References:
[Peumans 2001] Peumans, W.J.; Hao, Q.; Van Damme, E.J. Ribosome-inactivating proteins from plants: more than RNA N-glycosidases? (2001), FASEB J., 15, 1493-1506.
[Stirpe 2004] Stirpe, F. Ribosome-inactivating proteins (2004), Toxicon, 44, 371-383.
[De-la-Pena 2008] De-la-Pena, C.; Badri, D.V.; Vivanco, J.M. Novel role for pectin methylesterase in Arabidopsis: A new function showing ribosome-inactivating protein (RIP) activity (2008), Biochim. Biophys. Acta, 1780, 773-783.
[Hou 2007] Hou, X.; Chen, M.; Chen, L.; Meehan, E.J.; Xie, J.; Huang, M. X-ray sequence and crystal structure of luffaculin 1, a novel type 1 ribosome-inactivating protein (2007), BMC Struct. Biol., 7, 29.
[Grimaldi 2007] Grimaldi, E.; Claassen, E.A.; Michael Lord, J.; Smith, D.C.; Easton, A.J. Stimulation of pneumovirus-specific CD8+ T-cells using a non-toxic recombinant ricin delivery system (2007), Mol. Immunol., 44, 993-998.
[Bertholdo-Vargas 2009] Bertholdo-Vargas, L.R.; Martins, J.N.; Bordin, D.; Salvador, M.; Schafer, A.E.; Barros, N.M.; Barbieri, L.; Stirpe, F.; Carlini, C.R. Type 1 ribosome-inactivating proteins - entomotoxic, oxidative and genotoxic action on Anticarsia gemmatalis (Huebner) and Spodoptera frugiperda (J.E. Smith) (Lepidoptera: Noctuidae) (2009), J. Insect Physiol., 55, 51-58.
[Zhang 2010] Zhang, Y.; Laing, C.; Zhang, Z.; Hallewell, J.; You, C.; Ziebell, K.; Johnson, R.P.; Kropinski, A.M.; Thomas, J.E.; Karmali, M.; Gannon, V.P. Lineage and host source are both correlated with levels of Shiga toxin 2 production by Escherichia coli O157:H7 strains (2010), Appl. Environ. Microbiol., 76, 474-482.
[Jandhyala 2010] Jandhyala, D.; Rogers, T.; Kane, A.; Paton, A.; Paton, J.; Thorpe, C. Shiga toxin 2 and flagellin from Shiga-toxigenic Escherichia coli superinduce interleukin-8 through synergistic effects on host stress-activated protein kinase activation (2010), Infect. Immun., 78, 2984-2994.
[Fratelli 2011] Fratelli, F.; Abrahao-Neto, J.; Caricati, A.T.; Borges, M.M.; Guidolin, R.; Caricati, C.P. An alternative method for purifying and detoxifying diphtheria toxin (2011), Toxicon, 57, 1093-1100.
[Quiros 2015] Quiros, P.; Martinez-Castillo, A.; Muniesa, M. Improving detection of Shiga toxin-producing Escherichia coli by molecular methods by reducing the interference of free Shiga toxin-encoding bacteriophages (2015), Appl. Environ. Microbiol., 81, 415-421.
[Molla 2013] Molla, A.R.; Mandal, D.K. Trifluoroethanol-induced conformational change of tetrameric and monomeric soybean agglutinin: role of structural organization and implication for protein folding and stability (2013), Biochimie, 95, 204-214.
[Kurnikov 2013] Kurnikov, I.V.; Kyrychenko, A.; Flores-Canales, J.C.; Rodnin, M.V.; Simakov, N.; Vargas-Uribe, M.; Posokhov, Y.O.; Kurnikova, M.; Ladokhin, A.S. pH-triggered conformational switching of the diphtheria toxin T-domain: the roles of N-terminal histidines (2013), J. Mol. Biol., 425, 2752-2764.
[Stirpe 2013] Stirpe, F. Ribosome-inactivating proteins: from toxins to useful proteins (2013), Toxicon, 67, 12-16.
[Liu 2017] Liu, W.Y. Research on ribosome-inactivating proteins from angiospermae to gymnospermae and cryptogamia (2017), Am. J. Transl. Res., 9, 5719-5742 .
[Wu 2015] Wu, Y.; Mao, Y.; Jin, S.; Hou, J.; Du, H.; Yang, M.; Wu, L. Identification, characterization and structure analysis of a type I ribosome-inactivating protein from Sapium sebiferum (Euphorbiaceae) (2015), Biochem. Biophys. Res. Commun., 463, 557-562 .
[Citores 2016] Citores, L.; Iglesias, R.; Gay, C.; Ferreras, J.M. Antifungal activity of the ribosome-inactivating protein BE27 from sugar beet (Beta vulgaris L.) against the green mould Penicillium digitatum (2016), Mol. Plant Pathol., 17, 261-271 .
[Gholizadeh 2019] Gholizadeh, A. Purification of a ribosome-inactivating protein with antioxidation and root developer potencies from Celosia plumosa (2019), Physiol. Mol. Biol. Plants, 25, 243-251 .
[Ballinger 2017] Ballinger, M.; Perlman, S. Generality of toxins in defensive symbiosis Ribosome-inactivating proteins and defense against parasitic wasps in Drosophila (2017), PLoS Pathog., 13, e1006431 .